Organism: Bacillus cereus (strain Q1)

Sub-pathway: L-seryl-tRNA(Sec) from L-serine and tRNA(Sec)
Step 1 of 1: Serine--tRNA ligase, gene serS (BCQ_0018), UniProt B9IYI0, EC 6.1.1.11
  tRNA(Ser) + L-serine + ATP = L-seryl-tRNA(Ser) + AMP + diphosphate + H(+) [RHEA:12292]
  tRNA(Sec) + L-serine + ATP = L-seryl-tRNA(Sec) + AMP + diphosphate + H(+) [RHEA:42580]
  Location: Cytoplasm
  Function: Catalyzes the attachment of serine to tRNA(Ser). Is also able to aminoacylate tRNA(Sec) with serine, to form the misacylated tRNA L-seryl-tRNA(Sec), which will be further converted into selenocysteinyl-tRNA(Sec).
  Evidence for the pathway: by sequence model

Pathway: selenocysteinyl-tRNA(Sec) biosynthesis (aminoacyl-trna biosynthesis) in Bacillus cereus (strain Q1).
